Pathway: alpha-ribazole biosynthesis
Organism: Escherichia coli (strain UTI89 / UPEC)

Class: Nucleoside biosynthesis

Sub-pathway: alpha-ribazole from 5,6-dimethylbenzimidazole
Step 1 of 2: Nicotinate-nucleotide--dimethylbenzimidazole phosphoribosyltransferase, gene cobT (UTI89_C2229), UniProt Q1RAB7, EC 2.4.2.21
  5,6-dimethylbenzimidazole + nicotinate beta-D-ribonucleotide = alpha-ribazole 5'-phosphate + nicotinate + H(+) [RHEA:11196]
  Evidence for the pathway: by sequence model
